MNXR123810: pentalenic acid synthase

Reaction: pentalenate (MNXM1108026) + 2 an oxidized ferredoxin [iron-sulfur] cluster (MNXM178) + H2O (WATER) = 2 a reduced ferredoxin [iron-sulfur] cluster (MNXM169) + 2 H(+) (MNXM1) + O2 (MNXM735438) + 1-deoxypentalenate (MNXM7995)
Mass and charge balanced.
EC numbers: 1.14.15.11 (pentalenic acid synthase)

The same reaction in each source database:
- MetaCyc RXNMETA-12666: 1-deoxypentalenate + 2 a reduced ferredoxin [iron-sulfur] cluster + dioxygen + 2 H+ => pentalenate + 2 an oxidized ferredoxin [iron-sulfur] cluster + H2O
